In the hippocampus, the regulation of NMDARs by GAs coupled receptors involves multiple mechanisms
Recent Progress in Understanding Subtype Specific Regulation of NMDA Receptors by G Protein Coupled Receptors (GPCRs). Kai Yang, et al. Int J Mol Sci. 2014 Feb;15(2):3003-3024. PMC3958896, F2

In the hippocampus, the regulation of NMDARs by Gαs coupled receptors involves multiple mechanisms. (a) Dopamine D1 receptors and NMDAR can communicate through direct physical interactions, which inhibits NMDAR activity; (b) in addition, dopamine D1 receptor activation can enhance NMDAR mediated currents through a PKA dependent signalling pathway.

Text mining of the figure suggests these Mus musculus genes: Fyn, gs, Gs
